LiuR regulon
Rhodobacterales bacterium HTCC2654, RegPrecise 3

Biological process: Branched-chain amino acid degradation
Regulator family: MerR
Regulator locus tag: RB2654_20563
Regulog: LiuR - Rhodobacterales
Regulator type: Transcription factor
Regulation mode: repressor
Size: 7 genes in 1 operons
Method: comparative genomics reconstruction; positions are relative to the first gene's start codon

Regulated operons:
- liuR-acdH-RB2654_20553-RB2654_20548-PF04828-acdA-acdB. Site: GTTGACGTAAACGTAATC at -69 (score 5.7). Genes: liuR (RB2654_20563): Predicted transcriptional regulator LiuR of leucine degradation pathway, MerR family; acdH (RB2654_20558): Acyl-CoA dehydrogenase (EC 1.3.99.3); RB2654_20553: hypothetical protein; RB2654_20548: hypothetical protein; PF04828 (RB2654_20543): Glutathione S-transferase, unnamed subgroup (EC 2.5.1.18); acdA (RB2654_20538): 3-ketoacyl-CoA thiolase (EC 2.3.1.16) @ Acetyl-CoA acetyltransferase (EC 2.3.1.9); acdB (RB2654_20533): Enoyl-CoA hydratase [isoleucine degradation] (EC 4.2.1.17) / 3-hydroxyacyl-CoA dehydrogenase (EC 1.1.1.35) / 3-hydroxybutyryl-CoA epimerase (EC 5.1.2.3).
